Organism: Pseudomonas aeruginosa PAO1
Location: Cytoplasmic
General function: biofilm formation, lipopolysaccharide biosynthetic process, single-species biofilm formation, extracellular polysaccharide biosynthetic process

Protein: PslE (pslE, PA2235)